Uridine-cytidine kinase 2 (gene UCK2, UniProt Q9BZX2, HMDBP02576, locus 1q23); also called Cytidine monophosphokinase 2, Testis-specific protein TSA903, UCK 2, Uridine monophosphokinase 2

Organism: Homo sapiens
EC: 2.7.1.48
General function: Involved in ATP binding
Specific function: Phosphorylates uridine and cytidine to uridine monophosphate and cytidine monophosphate. Does not phosphorylate deoxyribonucleosides or purine ribonucleosides. Can use ATP or GTP as a phosphate donor. Can also phosphorylate cytidine and uridine nucleoside analogs such as 6-azauridine, 5-fluorouridine, 4-thiouridine, 5-bromouridine, N(4)-acetylcytidine, N(4)-benzoylcytidine, 5-fluorocytidine, 2-thiocytidine, 5-methylcytidine, and N(4)-anisoylcytidine.
Domains: PRK (PF00485)

Reactions
reaction R00964 (experimental data)
reaction R00513 (experimental data)
reaction R00516 (experimental data)
reaction R00517 (experimental data)
reaction R00962 (experimental data)
reaction R00967 (experimental data)
reaction R00968 (experimental data)
reaction R00970 (experimental data)
reaction R01548 (experimental data)
reaction R01549 (experimental data)
reaction R01880 (experimental data)
reaction R02091 (experimental data)
reaction R02096 (experimental data)
reaction R02097 (experimental data)
reaction R02327 (experimental data)
reaction R02332 (experimental data)
reaction R02371 (experimental data)
reaction R02372 (experimental data)
reaction R08232 (experimental data)

Pathways
CTP biosynthesis via salvage pathway; Drug metabolism - other enzymes (map00983); Pyrimidine metabolism (map00240); UMP biosynthesis via salvage pathway

Associated metabolites
Guanosine triphosphate; Cytidine; Cytidine monophosphate; Inosine triphosphate; Uridine triphosphate; Uridine 5'-monophosphate; Uridine 5'-diphosphate; Uridine; Adenosine triphosphate; dCTP; Deoxyuridine triphosphate; Guanosine diphosphate; dCDP; dTDP; ADP; Thymidine 5'-triphosphate; dGTP; dADP; Deoxyadenosine triphosphate; IDP; Cytidine triphosphate (PMID 17139284, 17016423); Citric acid (PMID 17139284, 17016423); dGDP; dUDP; 5-Fluorouridine; 5-Fluorouridine monophosphate; 4-Thiouridine; 6-Azauridine

Gene Ontology
Biological process: feeding behavior; pyrimidine nucleobase metabolic process; response to axon injury; pyrimidine nucleoside salvage; CTP salvage; UMP salvage; cellular response to oxygen levels
Cellular component: cytosol
Function: nucleoside binding; binding; catalytic activity; transferase activity; transferase activity, transferring phosphorus-containing groups; kinase activity; purine nucleoside binding; adenyl nucleotide binding; atp binding; phosphotransferase activity, alcohol group as acceptor; adenyl ribonucleotide binding
Molecular function: nucleoside kinase activity; uridine kinase activity; phosphotransferase activity, alcohol group as acceptor; ATP binding
Process: metabolic process

References
PMID 15489334, PMID 16710414, PMID 18691976, PMID 19413330, PMID 11306702, PMID 8812458, PMID 11494055, PMID 15130468, PMID 15735337